MNXR206162: reaction in the MetaNetX namespace

Reaction: Starch, structure 2 (1,6-{2[1,4-Glc], [1,4-Glc]}) (MNXM12953) + H2O (WATER) = D-glucose (MNXM1364061) + maltose
Mass and charge balanced.
Compounds:
- Starch, structure 2 (1,6-{2[1,4-Glc], [1,4-Glc]}) (MNXM12953; biggM:strch2), C18H32O16, charge 0, SMILES OCC1OC(OC2C(CO)OC(OCC3OC(O)C(O)C(O)C3O)C(O)C2O)C(O)C(O)C1O
- H2O (WATER; mnx:WATER), H2O, charge 0, SMILES [H]O[H]
- D-glucose (MNXM1364061; chebi:4167), C6H12O6, charge 0, SMILES OC[C@H]1OC(O)[C@H](O)[C@@H](O)[C@@H]1O
- maltose (named as in the source reaction)

The same reaction in each source database:
- VMH O16G2e: Water + starch, structure 2 (1,6-{2[1,4-Glc], [1,4-Glc]}) => D-glucose + Maltose
- VMH O16G2epp: Water + starch, structure 2 (1,6-{2[1,4-Glc], [1,4-Glc]}) => D-glucose + Maltose
